A pathway curated in 12 organisms.

Members:
- Phenylacetyl-CoA ligase (EC 6.2.1.-, 6.2.1.17, 6.2.1.2, 6.2.1.30, 6.2.1.34), 1 protein: 2-phenylacetate + ATP + CoA = phenylacetyl-CoA + AMP + diphosphate; a medium-chain fatty acid + ATP + CoA = a medium-chain fatty acyl-CoA + AMP + diphosphate; (E)-cinnamate + ATP + CoA = (E)-cinnamoyl-CoA + AMP + diphosphate; decanoate + ATP + CoA = decanoyl-CoA + AMP + diphosphate; propanoate + ATP + CoA = propanoyl-CoA + AMP + diphosphate; (E)-caffeate + ATP + CoA = (E)-caffeoyl-CoA + AMP + diphosphate; (E)-ferulate + ATP + CoA = (E)-feruloyl-CoA + AMP + diphosphate

Sub-pathway: penicillin G from L-alpha-aminoadipate and L-cysteine and L-valine
Step 1 of 3:
- N-(5-amino-5-carboxypentanoyl)-L-cysteinyl-D-valine synthase (EC 6.3.2.26), 6 proteins: L-2-aminoadipate + L-valine + L-cysteine + 3 ATP + H2O = N-[(5S)-5-amino-5-carboxypentanoyl]-L-cysteinyl-D-valine + 3 AMP + 3 diphosphate + 3 H(+)
Step 2 of 3:
- Isopenicillin N synthase (EC 1.21.3.1), 12 proteins: N-[(5S)-5-amino-5-carboxypentanoyl]-L-cysteinyl-D-valine + O2 = isopenicillin N + 2 H2O
Step 3 of 3:
- Isopenicillin-N N-acyltransferase (EC 2.3.1.164), 2 proteins: isopenicillin N + phenylacetyl-CoA + H2O = penicillin G + L-2-aminoadipate + CoA + H(+)
- Acyl-coenzyme A:6-aminopenicillanic-acid-acyltransferase 40 kDa form (EC 2.3.1.164), 1 protein: isopenicillin N + phenylacetyl-CoA + H2O = penicillin G + L-2-aminoadipate + CoA + H(+)

Pathway: penicillin G biosynthesis (antibiotic biosynthesis).
